IL3RA
Organism: Homo sapiens
Protein name: Interleukin-3 receptor subunit alpha

Ligands in cell-cell communication lists:
IL3 (Interleukin-3): listed by CellCall (via LIANA), CellTalkDB, ConnectomeDB2025, Guide to Pharmacology (via LIANA), HPMR (via LIANA), Kirouac 2010 (via LIANA), LRdb, NicheNet v1, NicheNet v2, OmniPath ligrecextra, Pavlicev 2017, Qiao 2014, Ramilowski 2015, connectomeDB2020, iTALK; secreted ligand; literature supported; stimulation; cytokine; PMID 11700046, 9278420, 8649415, 7957082, 1465408, 29374162, 23331499
CSF2 (Granulocyte-macrophage colony-stimulating factor): listed by Baccin 2019 (via LIANA), CellCall (via LIANA), CellTalkDB, Cellinker (via LIANA), LIANA consensus, LRdb, NicheNet v1, NicheNet v2, OmniPath ligrecextra, Qiao 2014, Ramilowski 2015, connectomeDB2020, iTALK; secreted ligand; literature supported; predicted; PMID 7957082
D-Mannose: listed by MetaLinksDB; metabolite binding; score 800
Glycerol: listed by MetaLinksDB; metabolite binding; score 800
IL5 (Interleukin-5): listed by NicheNet v1; predicted
L-Fucose: listed by MetaLinksDB; metabolite binding; score 800
PIK3CB (Phosphatidylinositol 4,5-bisphosphate 3-kinase catalytic subunit beta isoform): listed by NicheNet v1; predicted
interleukin 3 (IL3): listed by Kirouac 2010